N-myristoyl-D-asparagine (cpd46212) in ModelSEED biochemistry

formula C18H33N2O4, charge -1, mass 341.47; SMILES CCCCCCCCCCCCCC(=O)N[C@H](CC(N)=O)C(=O)[O-]; InChIKey XCYGCBVZSVXYON-OAHLLOKOSA-M

Synonyms: 3-carbamoyl-2-tetradecanamidopropanoate

MetaCyc CPD-22723

Formed in:
- precolibactin 1491 => 2 H2O + 2 H+ + precolibactin 16a + 2 N-myristoyl-D-asparagine (rxn58627)
- 2 H2O + precolibactin 1491 => unstable precolibactin intermediate + 2 N-myristoyl-D-asparagine (rxn59134)